Pathway figure: Mechanobiology of immune cells: Messengers, receivers and followers in leishmaniasis aiding synthetic devices
Paper: Mechanobiology of immune cells: Messengers, receivers and followers in leishmaniasis aiding synthetic devices. Shweta Khandibharad, et al. Curr Res Immunol. 2022;3:186-198. PMC9424266, F2
Candidate Homo sapiens genes, from OCR of the figure and alias matching: TNFRSF10B, TF, TRIM63, STAT3, PPARA, PPARD, PPARG, ERVK-9, ERVK-11, ERVK-19, HDAC1, HDAC2, HDAC3, HDAC8

Caption: Mentioned strategies in the above figure can be used by the immune cells to undergo reciprocity – (a) changes induced by Transcription factors and Epigenetic modifiers (EM) such as Histone modifying enzymes can govern silencing of important genes required for maintaining parasite eliminating phenotype, (b)Activators and repressors may bind to different genes and induce reciprocity, (c) non-coding RNAs can degrade mRNA derived from transcriptionally active genes, (d) Metabolic usage of nitrogen may change and can get directed toward different metabolic pathway in this case L-Arginine instead of undergoing citrulline pathway for NO production gets directed to ornithine cycle.
